Pathway figure: JNK signaling in normal stem cells
Paper: JNK Signaling in Stem Cell Self-Renewal and Differentiation. Takashi Semba, et al. Int J Mol Sci. 2020 Apr;21(7):2613. PMC7177258, F3
Automatic matches of the figure's words to Homo sapiens gene names (unchecked): SMAD2, SMAD3, NANOG, TF, LGR5, WNT3A, AXIN2, ATF2

Caption: JNK signaling in normal stem cells. (A) In embryonic stem cells (ESCs), the JNK pathway inhibits definitive endoderm (DE) differentiation and maintains the undifferentiated status. C-JUN activated by JNK1 binds transcriptional enhancers of ESC genes with OCT4, NANOG, and SMAD2/3 and maintains chromatin accessibility at the ESC stage. During the ESC-DE transition, SMAD2/3 becomes free due to decreased activity of JNK–C-JUN signaling and co-occupies DE enhancers with other DE transcriptional factors. (B) The evidence for the role of JNK signaling in iPSCs is minimal. A few conflicting reports suggest that JNK signaling is either suppressed or promoted during the reprogramming of terminally differentiated cells (e.g., fibroblasts) to iPSCs. (C) Most hematopoietic stem cells (HSCs) stay quiescent in the absence of stress, and the JNK–C-FOS/C-JUN pathway negatively controls cell cycle progression to maintain a dormant status. (D) In ISCs, the JNK signaling pathway modulates WNT signaling strength to regulate intestinal homeostasis. JNK1–C-JUN/AP-1 signaling upregulates WNT target genes, including Lgr5, Ccdn1, and Axin2, to promote proliferation and differentiation of ISCs. (E) WNT3A activates the JNK-ATF2 signaling pathway during neuronal differentiation, and ATF2 promotes neuronal gene expression.
